Hras (RGD:2827)
GO-CAM causal activity model. Organism: Rattus norvegicus.

Activities:
1. activity of Hras [PMID 8828504]
   is causally upstream of or within insulin-like growth factor receptor signaling pathway [PMID 8828504]

Gene products: Hras